Antral follicle steroidogenesis
The Effects of a Phthalate Metabolite Mixture on Antral Follicle Growth and Sex Steroid Synthesis in Mice. Daryl D. Meling, et al. Toxicol Appl Pharmacol. ;388:114875-114875. PMC7017935, F12

Antral follicle steroidogenesis. Steroidogenesis occurs in mature antral follicles in the ovary. The conversion from cholesterol to 17β-estradiol requires both theca and granulosa cells in the follicle. Cholesterol and downstream sex steroid hormones are written in the boxes. STAR and enzymes in the pathway are written next to the arrows between the boxes. Up or down arrows next to proteins or hormones in the pathway indicate the increases or decreases in gene expression or hormone levels after 96 hours of culture.

Text mining of the figure suggests these Homo sapiens genes: STAR, HSD3B1, CYP19A1, HSD17B1
